Organism: Homo sapiens

Ligands in cell-cell communication lists:
SELE (E-selectin): listed by CellChatDB (via LIANA), CellChatDB v2, CellPhoneDB v5, Cellinker (via LIANA), ConnectomeDB2025, LIANA consensus, NicheNet v1, NicheNet v2; SELE signalling; cell-cell contact; Signaling by Selectin; ligand-receptor; inferred from the human pair; PMID 11404363
FGF18 (Fibroblast growth factor 18): listed by ConnectomeDB2025; inferred from the human pair; PMID 20023171
FGF2 (Fibroblast growth factor 2): listed by NicheNet v1; predicted

Receptor: GLG1
Protein name: Golgi apparatus protein 1